MIR4479 (Homo sapiens): relations recorded in Comparative Toxicogenomics Database

MIR4479 is affected by chromium(6+) [PMID 35101437].